Curated chemical-gene interactions, Comparative Toxicogenomics Database
Organism: Homo sapiens

Interactions in context:
- the compound inhibits the reaction [[Thymidine co-treated with TYMP protein] results in increased secretion of CXCL8 protein] (PMID 11103787)
- the compound inhibits the reaction [[TYMP protein co-treated with Thymidine] results in increased expression of HMOX1 protein] (PMID 11103787)
- the compound inhibits the reaction [[Thymidine co-treated with TYMP protein] results in increased expression of MMP1 protein] (PMID 11103787)
- TYMP protein results in increased abundance of the compound (PMID 11103787)

Effects on cell and tissue processes:
- [[Polystyrenes results in increased abundance of Microplastics] which affects metabolic process] which results in increased abundance of the compound, in Liver, Epithelial Cells, Cell Line, Transformed (PMID 38065500)
- [perfluorooctanoic acid affects thymine metabolic process] which results in decreased abundance of the compound, in Neurons, Cell Line, Tumor (PMID 34029635)
- [sodium arsenite affects thymine metabolic process] which results in increased abundance of the compound, in Hep G2 Cells (PMID 38734222)

Compound: Thymine (MeSH D013941)
